NACHT, LRR and PYD domains-containing protein 7
KEGG ortholog K20864
Symbol: NLRP7, NALP7

Pathways
  NOD-like receptor signaling pathway (map04621)

Diseases
  Recurrent hydatidiform moles (H00289)

Functional classification
  KEGG Orthology (KO) > Brite Hierarchies > Protein families: signaling and cellular processes > Pattern recognition receptors
  Pattern recognition receptors > Cytoplasmic pattern recognition receptors > NOD-like receptors

Genes in model organisms
  Homo sapiens (human): NLRP7

References
  Wang L et al. PYPAF7, a novel PYRIN-containing Apaf1-like protein that regulates activation of NF-kappa B and caspase-1-dependent cytokine processing. J Biol Chem 277:29874-80 (2002) doi:10.1074/jbc.M203915200
